Reaction: H+ + H2O2 + Deamino-NADH <-> 2 H2O + Deamino-NAD+ (SABIO-RK)
MetaNetX Reaction: MNXR130193

Enterococcus faecalis: NADH peroxidase (EC 1.11.1.1), npr (P37062). Source: Kinetic mechanism and nucleotide specificity of NADH peroxidase (PMID 3124762).
  - H2O2 + H+ + Deamino-NADH => H2O + Deamino-NAD+; rate law Michaelis-Menten; pH 7.5, 25 °C; Vmax 0.00024 mol s^-1 g^-1, concentration(H2O2) 0.001 M, Km(Deamino-NADH) 2.4e-05 M
  - Deamino-NADH + H2O2 + H+ => Deamino-NAD+ + H2O; inhibited by 3-Aminopyridine adenine dinucleotide; rate law Competitive inhibition; pH 7.5, 25 °C; Km(Deamino-NADH) 2.4e-05 M, Vmax 0.00024 mol s^-1 g^-1, Ki(3-Aminopyridine adenine dinucleotide) 3.8e-05 ± 3e-06 M, concentration(Deamino-NADH) 2.5e-05 to 0.0001 M, concentration(3-Aminopyridine adenine dinucleotide) 0 to 0.00015 M
  - Deamino-NADH + H2O2 + H+ => Deamino-NAD+ + H2O; inhibited by ADPribose; rate law Competitive inhibition; pH 7.5, 25 °C; Ki(ADPribose) 0.000182 ± 9e-06 M, Vmax 0.00024 mol s^-1 g^-1, Km(Deamino-NADH) 2.4e-05 M